An enzyme class
Reactions measured:
- Pyruvate + L-Glutamine <-> L-Alanine + 2-Oxoglutaramate
- L-Glutamine + Phenylpyruvate <-> L-Phenylalanine + 2-Oxoglutaramate
- L-Glutamine + Glyoxylate <-> Glycine + 2-Oxoglutaramate
- L-Glutamine + 4-Methylthio-2-oxobutanoate <-> L-Methionine + 2-Oxoglutaramate
- 2-Oxoglutaramate + L-Methionine S-oxide <-> L-Glutamine + 4-Methylsulfinyl-2-oxobutanoate
- 2-Oxoglutaramate + L-Glutamate methylester <-> L-Glutamine + 5-Methoxy-4,5-dioxopentanoate
- L-Glutamine + 3-Mercaptopyruvate <-> L-Cysteine + 2-Oxoglutaramate
- L-gamma-Glutamyl glyoxylic acid hydrazone <-> L-Glutamate + 1,4,5,6-Tetrahydro-6-pyridazinone-3-carboxylic acid
- L-Glutamine + 3-Hydroxypyruvate <-> L-Serine + 2-Oxoglutaramate
- L-Glutamine + 2-Oxoglutaramate <-> L-Glutamine + 2-Oxoglutaramate
- L-Phenylalanine + 4-Methylthio-2-oxobutanoate <-> L-Methionine + Phenylpyruvate
- L-Phenylalanine + Glyoxylate <-> Glycine + Phenylpyruvate

EC 2.6.1.15, glutamine---pyruvate transaminase (SABIO-RK enzyme)
Other names: L-glutamine:pyruvate aminotransferase; glutaminase II; L-glutamine transaminase L; glutamine-oxo-acid transaminase
Class: Transferases > Transferring nitrogenous groups > Transaminases (aminotransferases)